EC 3.4.17.20: Carboxypeptidase U (BRENDA) (part 1 of 4)
Reaction: release of C-terminal Arg and Lys from a polypeptide
Class: Hydrolases > Acting on peptide bonds (peptidases) > Metallocarboxypeptidases
Synonyms: Arginine carboxypeptidase, Carboxypeptidase R, Plasma carboxypeptidase B, Thrombin-activable fibrinolysis inhibitor, Carboxypeptidase B, pro-, Procarboxypeptidase B, TAFI, TAFIa, CPU, pTAFI, rTAFI, Carboxypeptidase-U, pro-pCPB, CPR, thrombin-activatable fibrinolysis inhibitor, carboxypeptidase U, activated thrombin-activatable fibrinolysis inhibitor, procarboxypeptidase R, procarboxypeptidase U, thrombin activatable fibrinolysis inhibitor, activated thrombin-activable fibrinolysis inhibitor, active carboxypeptidase B, aCAP, proCPU, plasma procarboxypeptidase B-like proenzyme, thrombin activable fibrinolysis inhibitor, activated thrombin activable fibrinolysis inhibitor, plasma procarboxypeptidase B, plasma procarboxypeptidase U, plasma CPB, plasma carboxypeptidase U, CPB2, TFAI, active thrombin-activatable fibrinolysis inhibitor, carboxypeptidase B2

Bajazar, L.; Nesheim, M.; Morser, J.; Tracy, P.B. Both cellular and soluble forms of thrombomodulin inhibit fibrinolysis by potentiating the activation of thrombin-activable fibrinolysis inhibitor (1998), J. Biol. Chem., 273, 2792-2798.
Organisms: Homo sapiens
Natural substrates and products: Fibrin, partially degraded + H2O -> ? (inhibition of fibrinolysis)
Substrates and products: Fibrin, partially degraded + H2O -> Fibrin, partially degraded + L-Lys + L-Arg
Activators (+): Thrombomodulin (activation)
Source tissue: plasma

Boffa, M.B.; Wang, W.; Bajzar, l.; Nesheim, M.E. Plasma and recombinant thrombin-activable fibrinolysis inhibitor (TAFI) and activated TAFI compared with respsct to glycosylation, thrombin/thrombomodulin-dependent activation, thermal stability, and enzymatic properties (1998), J. Biol. Chem., 273, 2127-2135.
Organisms: Homo sapiens
Natural substrates and products: Fibrin, partially degraded + H2O -> ?
Substrates and products: Fibrin, partially degraded + H2O -> Fibrin, partially degraded + L-Lys + L-Arg; Hippuryl-L-Arg + H2O -> Hippuric acid + L-Arg; Hippuryl-L-Lys + H2O -> Hippuric acid + L-Lys; N-[3-(2-Furylacryloyl)]-L-Ala-L-Lys + H2O -> N-[3-(2-Furylacryloyl)]-L-Ala + L-Lys
Activators (+): thrombin (activation); Thrombomodulin (activation)
Inhibitors (-): 2-Guanidinoethylmercaptosuccinic acid (i.e. GEMSA); 6-aminohexanoic acid; potato carboxypeptidase inhibitor
KM: 3.41 mM for N-[3-(2-Furylacryloyl)]-L-Ala-L-Lys (recombinant enzyme); 4.71 mM for N-[3-(2-Furylacryloyl)]-L-Ala-L-Lys (plasma-derived enzyme); 766 mM for Hippuryl-L-Lys (plasma-derived enzyme); 783 mM for hippuryl-L-Arg (recombinant enzyme); 817 mM for hippuryl-L-Arg (plasma-derived enzyme); 933 mM for Hippuryl-L-Lys (recombinant enzyme)
kcat: 40.7 s-1 for Hippuryl-L-Lys (plasma-derived enzyme); 45.6 s-1 for Hippuryl-L-Lys (recombinant enzyme); 52.4 s-1 for hippuryl-L-Arg (plasma-derived enzyme); 56.7 s-1 for hippuryl-L-Arg (recombinant enzyme); 248 s-1 for N-[3-(2-Furylacryloyl)]-L-Ala-L-Lys (recombinant enzyme); 293 s-1 for N-[3-(2-Furylacryloyl)]-L-Ala-L-Lys (plasma-derived enzyme)
Specific activity: 0.017 µmol/min/mg (substrate hippuryl-L-Arg)
Source tissue: plasma
Subunits: derived from zymogen by cleavage at Arg92, SDS-PAGE; x * 25000 + x * 12000, derived by cleavage at Arg330, inactive form, SDS-PAGE; x * 46000, enzymes rTAFI and pTAFI, deglycosylated enzymes, slight differences in MW might be due to differences in glycosylation, SDS-PAGE; x * 35000, active enzyme
Molecular weight: 12000 Da (x * 25000 + x * 12000, derived by cleavage at Arg330, inactive form, SDS-PAGE); 25000 Da (x * 25000 + x * 12000, derived by cleavage at Arg330, inactive form, SDS-PAGE); 35000 Da (x * 35000, active enzyme); 46000 Da (x * 46000, enzymes rTAFI and pTAFI, deglycosylated enzymes, slight differences in MW might be due to differences in glycosylation, SDS-PAGE)
Thermal stability: enzyme pTAFI and rTAFI stable; 22 °C (half-life 120-150 min); 30 °C (half-life 40-50 min); 37 °C (half-life 8-9 min, stable in presence of inhibitors 2-guanidinoethylmercaptosuccinic acid or 6-aminohexanoic acid)
Cloning: expression in BHK-cells
Purification: of cloned enzyme from BHK-cells

Kokame, K.; Zheng, X.; Sadler, J.E. Activation of thrombin-activable fibrinolysis inhibitor requires epidermal growth factor-like domain 3 of thrombomodulin and is inhibited competitively by protein C (1998), J. Biol. Chem., 273, 12135-12139.
Organisms: Homo sapiens
Natural substrates and products: Fibrin, partially degraded + H2O -> ? (the enzyme suppresses the ability of fibrin to catalyze plasminogen activation and thus delays clot lysis)
Substrates and products: Fibrin, partially degraded + H2O -> Fibrin, partially degraded + L-Lys + L-Arg
Activators (+): Thrombomodulin (the epidermal growth factor-like domain 3 of thrombomodulin is required for activation)
Source tissue: plasma

Cote, H.; Bajzar, L.; Stevens, W.K.; Samis, J.A.; Morser, J.; MacGillivray, R.T.A.; Nesheim, M.E. Functional characterization of recombinant human meizothrombin and meizothrombin (desF1) (1997), J. Biol. Chem., 272, 6194-6200.
Organisms: Homo sapiens
Activators (+): Recombinant human prothrombin (activation)
Source tissue: plasma

Sakharov, D.V.; Plow, E.F.; Rijken, D.C. On the mechanism of the antifibrinolytic activity of plasma carboxypeptidase B (1997), J. Biol. Chem., 272, 14477-14482.
Organisms: Homo sapiens
Substrates and products: N-[3-(2-Furylacryloyl)]-L-Ala-L-Arg + H2O -> N-[3-(2-Furylacryloyl)]-L-Ala + L-Arg
Activators (+): Thrombomodulin
Source tissue: plasma

Nesheim, M.; Wang, W.; Boffa, M.; Nagashima, M.; Morser, J.; Bajzar, L. Thrombin, thrombomodulin and TAFI in the molecular link between coagulation and fibrinolysis (1997), Thromb. Haemost., 78, 386-391.
Organisms: Homo sapiens
Natural substrates and products: Fibrin, partially degraded + H2O -> ?
Substrates and products: Fibrin, partially degraded + H2O -> Fibrin, partially degraded + L-Lys + L-Arg
Activators (+): thrombin (activation); Thrombomodulin
Source tissue: plasma (concentration in plasma: 75 nM)

Von dem Borne, P.A.K.; Bajzar, L.; Meijers, J.C.M.; Nesheim, M.E.; Bouma, B.N. Thrombin-mediated activation of factor XI results in a thrombin-activable fibrinolysis inhibitor-dependent inhibition of fibrinolysis (1997), J. Clin. Invest., 99, 2323-2327.
Organisms: Homo sapiens
Natural substrates and products: Fibrin, partially degraded + H2O -> ?
Substrates and products: Fibrin, partially degraded + H2O -> Fibrin, partially degraded + L-Lys + L-Arg
Activators (+): thrombin (activation); Thrombomodulin
Inhibitors (-): 2-Guanidinoethylmercaptosuccinic acid (i.e. GEMSA)
Source tissue: plasma

Broze, G.J. Thrombin-dependent inhibition of fibrinolysis (1996), Curr. Opin. Hematol., 3, 390-394.
Organisms: Homo sapiens
Substrates and products: removal of Lys or Arg from carboxy-terminus of peptides, specific for basic amino acids at carboxy-terminus
Activators (+): plasmin (can activate purified enzyme, proteolytic cleavage at Arg92 produces active enzyme, cleavage at Arg330 yields inactive fragments); thrombin (activation); Thrombomodulin (proteolytic cleavage at Arg92 produces active enzyme, cleavage at Arg330 yields inactive fragments, activates 1000fold); Trypsin (can activate purified enzyme, proteolytic cleavage at Arg92 produces active enzyme, cleavage at Arg330 yields inactive fragments)
Source tissue: plasma (synthesized by the liver, released to the plasma, concentration in the latter: 2.5 microgram/ml)

Bajzar, L.; Morser, J.; Nesheim, M. TAFI, or plasma procarboxypeptidase B couples the coagulation and fibrinolytic cascades through the thrombin-thrombomodulin complex (1996), J. Biol. Chem., 271, 16603-16608.
Organisms: Homo sapiens
Natural substrates and products: Fibrin, partially degraded + H2O -> ? (molecular connection between coagulation and fibrinolysis)
Substrates and products: Hippuryl-L-Arg + H2O -> Hippuric acid + L-Arg
Activators (+): thrombin (activation); Thrombomodulin
Source tissue: plasma

Broze, G.J.; Higuchi, D.A. Coagulation-dependent inhibition of fibrinolysis: role of carboxypeptidase-U and the premature lysis of clots from hepatitis plasma (1996), Blood, 88, 3815-3823.
Organisms: Homo sapiens
Natural substrates and products: Fibrin, partially degraded + H2O -> ?
Substrates and products: Fibrin, partially degraded + H2O -> Fibrin, partially degraded + L-Lys + L-Arg
Activators (+): thrombin; Thrombomodulin
Source tissue: plasma
Subunits: x * 60000-62000, zymogen, SDS-PAGE; x * 35000, active enzyme
Molecular weight: 35000 Da (x * 35000, active enzyme)
Storage: -70°C

Tan, A.K.; Eaton, D.L. Activation and characterization of procarboxypeptidase B from human plasma (1995), Biochemistry, 34, 5811-5816.
Organisms: Homo sapiens
Substrates and products: Arg6-Leu5-enkephalin + H2O -> Tyr-Gly-Gly-Phe-Leu + Arg (i.e. Tyr-Gly-Gly-Phe-Leu-Arg); Arg6-Met5-enkephalin + H2O -> Tyr-Gly-Gly-Phe-Met + Arg (i.e. Tyr-Gly-Gly-Phe-Met-Arg); bradykinin + H2O -> Arg-Pro-Pro-Gly-Phe-Ser-Pro-Phe + Arg (i.e. Arg-Pro-Pro-Gly-Phe-Ser-Pro-Phe-Arg); Hippuryl-L-Arg + H2O -> Hippuric acid + L-Arg; Hippuryl-L-argininic acid + H2O -> Hippuric acid + argininic acid; Hippuryl-L-Lys + H2O -> Hippuric acid + L-Lys; Lys6-Leu5-enkephalin + H2O -> Tyr-Gly-Gly-Phe-Leu + Lys (i.e. Tyr-Gly-Gly-Phe-Leu-Lys); Lys6-Met5-enkephalin + H2O -> Tyr-Gly-Gly-Phe-Met + Lys (i.e. Tyr-Gly-Gly-Phe-Met-Lys); N-[3-(2-Furylacryloyl)]-L-Ala-L-Arg + H2O -> N-[3-(2-Furylacryloyl)]-L-Ala + L-Arg; N-[3-(2-Furylacryloyl)]-L-Ala-L-Lys + H2O -> N-[3-(2-Furylacryloyl)]-L-Ala + L-Lys
Metals and ions: Zn2+ (metalloproteinase)
KM: 10 mM for bradykinin; 63 mM for Arg6-Leu5-enkephalin; 110 mM for Lys6-Leu5-enkephalin; 140 mM for Arg6-Met5-enkephalin; 180 mM for hippuryl-L-Arg; 210 mM for N-[3-(2-Furylacryloyl)]-L-Ala-L-Arg; 220 mM for Lys6-Met5-enkephalin; 240 mM for Hippuryl-L-argininic acid; 270 mM for Hippuryl-L-Lys; 280 mM for N-[3-(2-Furylacryloyl)]-L-Ala-L-Lys
kcat: 15 s-1 for Hippuryl-L-Lys; 26 s-1 for hippuryl-L-Arg; 29 s-1 for N-[3-(2-Furylacryloyl)]-L-Ala-L-Lys; 36 s-1 for N-[3-(2-Furylacryloyl)]-L-Ala-L-Arg; 121 s-1 for bradykinin; 169 s-1 for Hippuryl-L-argininic acid; 282 s-1 for Lys6-Leu5-enkephalin; 290 s-1 for Lys6-Met5-enkephalin; 647 s-1 for Arg6-Met5-enkephalin; 748 s-1 for Arg6-Leu5-enkephalin
Source tissue: plasma
pH optimum: 7.5-9 (ester substrates); 7.5-8 (peptide substrates)
Stability: proteolytic cleavage at Arg330 and subsequent inactivation can be diminished by the addition of 6-aminohexanoic acid, 5-aminopentanoic acid, 7-aminoheptanoic acid, hippuryl-L-Lys, hippuryl-L-Arg, L-Arg, or L-Lys

Bajzar, L.; Manuel, R.; Nesheim, M.E. Purification and characterization of TAFI, a thrombin-activable fibrinolysis inhibitor (1995), J. Biol. Chem., 270, 14477-14484.
Organisms: Homo sapiens
Natural substrates and products: Fibrin, partially degraded + H2O -> ?
Activators (+): thrombin
Inhibitors (-): 2-Guanidinoethylmercaptosuccinic acid (i.e. GEMSA)
Source tissue: plasma
Subunits: x * 60000-62000, zymogen, SDS-PAGE; x * 25000 + x * 12000, derived by cleavage at Arg330, inactive form, SDS-PAGE; x * 35000, active enzyme
Molecular weight: 12000 Da (x * 25000 + x * 12000, derived by cleavage at Arg330, inactive form, SDS-PAGE); 25000 Da (x * 25000 + x * 12000, derived by cleavage at Arg330, inactive form, SDS-PAGE); 35000 Da (x * 35000, active enzyme)

Wang, W.; Hendricks, D.F.; Scharpe, S.S. Carboxypeptidase U, a plasma carboxypeptidase with high affinity for plasminogen (1994), J. Biol. Chem., 269, 15937-15944.
Organisms: Homo sapiens
Substrates and products: Hippuryl-L-Arg + H2O -> Hippuric acid + L-Arg; Hippuryl-L-argininic acid + H2O -> Hippuric acid + argininic acid; Hippuryl-L-Lys + H2O -> Hippuric acid + L-Lys
Metals and ions: Zn2+ (metalloproteinase)
Inhibitors (-): 1,10-phenanthroline; 2-Guanidinoethylmercaptosuccinic acid (i.e. GEMSA)
KM: 1.12 mM for hippuryl-L-Arg; 1.45 mM for Hippuryl-L-Lys
Specific activity: 2000 µmol/min/mg
Source tissue: plasma
Subunits: x * 53000, SDS-PAGE, gel filtration after treatment with guanidine-HCL
Molecular weight: 53000 Da (x * 53000, SDS-PAGE, gel filtration after treatment with guanidine-HCL); 435000 Da (gel permeation chromatography)
Thermal stability: 4 °C (at 4°C higher stability than at 30°C, but nevertheless unstable); 30 °C (half-life 60 min); 37 °C (30 min, 80% loss of activity)
Stability: very unstable in gel filtration procedures

Eaton, D.L.; Malloy, B.E.; Tsai, S.P.; Henzel, W.; Drayna, D. Isolation, molecular cloning, and partial characterization of a novel carboxypeptidase B from human plasma (1991), J. Biol. Chem., 266, 21833-21838.
Organisms: Homo sapiens
Substrates and products: Hippuryl-L-Arg + H2O -> Hippuric acid + L-Arg; Hippuryl-L-Lys + H2O -> Hippuric acid + L-Lys; no substrates are hippuryl-L-Phe, hippurylphenyllactic acid, hippuryl-Gly-Phe
Specific activity: 8 µmol/min/mg (substrate hippuryl-L-Lys); 11.4 µmol/min/mg (substrate hippuryl-L-Arg)
Source tissue: plasma
Subunits: x * 60000-62000, zymogen, SDS-PAGE

Kawamura, T.; Okada, N.; Okada, H. Elastase from activated human neutrophils activates procarboxypeptidase R (2002), Microbiol. Immunol., 46, 225-230.
Organisms: Homo sapiens
Substrates and products: hippuryl-Arg + H2O -> hippuric acid + Arg
Source tissue: blood plasma
Post-translational modification: proteolytic modification (elastase can activate pro-carboxypeptidase R directly or indirectly through activation of some proteases)
Names used: CPR

Mao, S.S.; Colussi, D.; Bailey, C.M.; Bosserman, M.; Burlein, C.; Gardell, S.J.; Carroll, S.S. Electrochemiluminescence assay for basic carboxypeptidases: inhibition of basic carboxypeptidases and activation of thrombin-activatable fibrinolysis inhibitor (2003), Anal. Biochem., 319, 159-170.
Organisms: Canis lupus familiaris, Chlorocebus aethiops, Homo sapiens, Macaca mulatta, Rattus norvegicus
Substrates and products: biotinyl-(epsilon-aminocaproic acid)-(epsilon-aminocaproic acid)-Gly-Leu-Met-Val-Gly-Gly-Val-Val-Arg-OH + H2O -> biotinyl-(epsilon-aminocaproic acid)-(epsilon-aminocaproic acid)-Gly-Leu-Met-Val-Gly-Gly-Val-Val-OH + Arg [Homo sapiens]
Inhibitors (-): 2-Guanidinoethylmercaptosuccinic acid [Homo sapiens]; DL-2-mercaptomethyl-3-guanidinoethylthiopropanoic acid [Homo sapiens]; epsilon-aminocaproic acid [Homo sapiens]; potato carboxypeptidase inhibitor [Homo sapiens]
Ki: the Ki-value for protamine is above 50 mM [Homo sapiens]; 0.0000021 mM for potato carboxypeptidase inhibitor [Homo sapiens]; 0.0002 mM for DL-2-mercaptomethyl-3-guanidinoethylthiopropanoic acid [Homo sapiens]; 0.0044 mM for 2-Guanidinoethylmercaptosuccinic acid [Homo sapiens]; 1 mM for epsilon-aminocaproic acid [Homo sapiens]
KM: 0.012 mM for biotinyl-(epsilon-aminocaproic acid)-(epsilon-aminocaproic acid)-Gly-Leu-Met-Val-Gly-Gly-Val-Val-Arg-OH (room temperature) [Homo sapiens]
kcat: 2.3 s-1 for biotinyl-(epsilon-aminocaproic acid)-(epsilon-aminocaproic acid)-Gly-Leu-Met-Val-Gly-Gly-Val-Val-Arg-OH (room temperature) [Homo sapiens]
Specific activity: electroluminescence assay. The high sensitivity of the assay allows the determination of the activatable levels of TAFI in human and other animal plasma in presence of epsilon-aminocaproic acid, an active-site inhibitor that stabilizes TAFIa [Homo sapiens, Rattus norvegicus, Canis lupus familiaris, Macaca mulatta, Chlorocebus aethiops]
Source tissue: blood serum [Homo sapiens, Rattus norvegicus, Canis lupus familiaris, Macaca mulatta, Chlorocebus aethiops]
Purification: development of a method to isolate in situ activated TAFIa from human serum in presence of epsilon-aminocaproic acid [Homo sapiens]; development of a method to isolate in situ activated TAFIa from serum in presence of epsilon-aminocaproic acid [Rattus norvegicus, Canis lupus familiaris, Macaca mulatta, Chlorocebus aethiops]

Lazoura, E.; Campbell, W.; Yamaguchi, Y.; Kato, K.; Okada, N.; Okada, H. Rational structure-based design of a novel carboxypeptidase R inhibitor (2002), Chem. Biol., 9, 1129-1139.
Organisms: Homo sapiens
Substrates and products: hippuryl-Arg + H2O -> hippuric acid + Arg
Inhibitors (-): CKPAKNARC (i.e. CPI-2KR); Guanidinoethylmercaptosuccinic acid; potato carboxypeptidase inhibitor
Ki: 0.0000014 mM for potato carboxypeptidase inhibitor (pH 7.5); 0.0004071 mM for CKPAKNARC (pH 7.5)

Marx, P.F.; Hackeng, T.M.; Dawson, P.E.; Griffin, J.H.; Meijers, J.C.; Bouma, B.N. Inactivation of active thrombin-activable fibrinolysis inhibitor takes place by a process that involves conformational instability rather than proteolytic cleavage (2000), J. Biol. Chem., 275, 12410-12415.
Organisms: Homo sapiens
Natural substrates and products: Fibrin + H2O -> ?
Substrates and products: hippuryl-Arg + H2O -> hippuric acid + Arg
Source tissue: blood plasma
Variants: R302Q (specific activity with hippuryl-Arg is approximately half that of either recombinant wild-type enzyme or plasma derived enzymeR302Q-TAFIa is not proteolyzed by thrombin, even when 10times higher concentrations of thrombin/thrombomodulin are used)
Subunits: x * 60000, SDS-PAGE
Molecular weight: 60000 Da (x * 60000, SDS-PAGE)
Stability: inactivation of TAFIa is the result of the conformational instability of TAFIa and not a direct result of proteolysis of TAFIa. It is possible that the conformational changes that take place as a result of the conformational instability make the inactivated 35800 Da enzyme form more susceptible to proteolysis. epsilon-Aminocaproic acid stabilizes
Cloning: expression in BHK cells
Purification: recombinant enzyme and mutant enzyme R302Q
Names used: TAFI

Schneider, M.; Nagashima, M.; Knappe, S.; Zhao, L.; Morser, J.; Nesheim, M. Amino acid residues in the P6-P'3 region of thrombin-activable fibrinolysis inhibitor (TAFI) do not determine the thrombomodulin dependence of TAFI activation (2002), J. Biol. Chem., 277, 9944-9951.
Organisms: Homo sapiens
Protein: variant A147/I325; variant A147/T325; variant T147/I325; variant T147/T325
Natural substrates and products: fibrin + H2O -> Lys + ? (attenuates clot lysis by removing lysine residues from a fibrin clot)
Substrates and products: anisylazoformyl-Lys + H2O -> anisylazoformic acid + Lys
KM: 0.979 mM for anisylazoformyl-Lys (24°C); 1.089 mM for anisylazoformyl-Lys (24°C); 1.11 mM for anisylazoformyl-Lys (24°C); 1.26 mM for anisylazoformyl-Lys (24°C)
kcat: 15.9 s-1 for anisylazoformyl-Lys (24°C); 26.8 s-1 for anisylazoformyl-Lys (24°C); 27 s-1 for anisylazoformyl-Lys (24°C); 27.4 s-1 for anisylazoformyl-Lys (24°C); 29.5 s-1 for anisylazoformyl-Lys (24°C)
Post-translational modification: proteolytic modification (the TAFI zymogen is activated to TAFIa by plasmin, thrombin, or the thrombin-thrombomodulin complex. Turnover-number for TAFI activation by solunin in presence of throbin is 0.74 per s, the Km-value is 0.00067 mM); proteolytic modification (the TAFI zymogen is activated to TAFIa by plasmin, thrombin, or the thrombin-thrombomodulin complex. Turnover-number for TAFI activation by solunin in presence of throbin is 1.06 per s, the Km-value is 0.00084 mM); proteolytic modification (the TAFI zymogen is activated to TAFIa by plasmin, thrombin, or the thrombin-thrombomodulin complex. Turnover-number for TAFI activation by solunin in presence of thrombin is 0.74 per s, the Km-value is 0.00082 mM); proteolytic modification (the TAFI zymogen is activated to TAFIa by plasmin, thrombin, or the thrombin-thrombomodulin complex. Turnover-number for TAFI activation by solunin in presence of thrombin is 0.85 per s, the Km-value is 0.00083 mM)
Variants: D87A (activated with similar kinetics as wild-type enzyme by thrombin-thrombomodulin. Increase in activation by plasmin. Thermal inactivation at 37°C is similar to that of the wild-type enzyme); mutant with the fibrinogen Bbeta thrombin cleavage site Ala-Arg-Gly-His-Arg substituted into positions 91-95: activated with similar kinetics as wild-type enzyme by thrombin-thrombomodulin, activated by plasmin with the same kinetics as wild-type enzyme. Mutant enzyme with the protein C thrombin cleavage site Asp-Pro-Arg-Leu-Ile-Asp substituted into positions 90-95: no measurable activation by plasmin; S90A (activated with similar kinetics as wild-type enzyme by thrombin-thrombomodulin. Increase in activation by plasmin. Thermal inactivation at 37°C is similar to that of the wild-type enzyme)
Subunits: x * 60000, SDS-PAGE
Molecular weight: 60000 Da (x * 60000, SDS-PAGE)
Thermal stability: 25 °C (half-life: 147 min); 25 °C (half-life: 162 min); 25 °C (half-life: 73.8 min); 25 °C (half-life: 77.2 min); 30 °C (half-life: 54 min); 30 °C (half-life: 28.3 min); 30 °C (half-life: 28.6 min); 33 °C (half-life: 14.5 min); 33 °C (half-life: 15.4 min); 33 °C (half-life: 27.2 min); 33 °C (half-life: 27.4 min); 37 °C (half-life: 15 min); 37 °C (half-life: 14.7 min); 37 °C (half-life: 7.8 min); 37 °C (half-life: 7.8 min for wild-type enzyme, 7.6 min for mutant enzyme S90A and 7.5 min for mutant enzyme D87A); 37 °C (half-life: 8.0 min)
Cloning: expression in BHK cells
Purification: wild-type and mutant enzymes
Names used: TAFI

Marx, P.F.; Havik, S.R.; Marquart, J.A.; Bouma, B.N.; Meijers, J.C. Generation and characterization of a highly stable form of activated thrombin-activable fibrinolysis inhibitor (2004), J. Biol. Chem., 279, 6620-6628.
Organisms: Homo sapiens
Natural substrates and products: the enzyme inhibits fibrinolysis
Substrates and products: hippuryl-Arg + H2O -> hippuric acid + Arg
KM: binding kinetics of recombinant wild-type and chimeric mutant isozymes to fibrinogen and plasminogen, overview
Specific activity: binding capacity of recombinant wild-type and chimeric mutant isozymes to fibrinogen and plasminogen, overview
Source tissue: plasma
Post-translational modification: proteolytic modification (the recombinant pre-enzyme and pre-enzyme chimera are activated by thrombin/thrombomodulin in presence of Ca2+ through cleavage at Arg92 releasing the activation peptide, cleavage of Arg302 leads to inactivation by disruption of the active site, cleavage pattern with wild-type and chimeric muatnt enzymes, overview, plasmin activates inactive TAFI and inactivates active TAFI, overview)
Variants: generation of a TAFI a form with a highly stable activity by replacing a region in TAFI with the corresponding region in pancreatic CPB (carboxypeptidase B). TAFI-CPB(293-333) can be activated by thrombin-thrombomodulin, but not as efficient as wild-type TAFI. After activation, this chimeric enzyme is unstable and hardly able to prolong clot lysis of TAFI-deficient plasma. Binding of the mutant enzyme to both plasminogen and fibrinogen is normal compared to wild-type TAFI. TAFI-CPB(293-401) can be activated by thrombin-thrombomodulin, although at a lower rate compared with wild-type TAFI. The activated mutant displays a markedly prolonged half-life of 1.5 h. The chimeric enzyme does not bind plasminogen and fibrinogen and can prolong the clot lysis time in TAFI-deficient plasma, although not as efficiently as wild-type TAFI; construction of chimeric proteins composed by wild-type TAFI isozymes Thr147 and Thr325, and carboxypeptidase B, CPB, fragments comprising residues 288-395 and 288-327, the chimeric mutants show increase stability and 32-34fold increased half-lives compared to the wild-type TAFI
pH optimum: 7.4 (assay at)
Temperature optimum: 37 °C (assay at)
Stability: analysis of stability of recombinant wild-type and chimeric mutant isozymes, the chimeric mutants show increase stability and half-life compared to the wild-type TAFI, overview
Cloning: expression of wild-type TAFI isozymes Thr147 and Thr325 and of two TAFI-carboxypeptidase B chimeric proteins, the CPB fragments fused to TAFI comprise residues 288-395 and 288-327, respectively, in baby hamster kidney cells; recombinant TAFI and TAFI/CPB(carboxypeptidase B) chimeras
Purification: recombinant TAFI and TAFI/CPB(carboxypeptidase B) chimeras; recombinant wild-type TAFI isozymes Thr147 and Thr325 and TAFI-carboxypeptidase B chimeric proteins from baby hamster kidney cells by immunoaffinity and ion exchange chromatography
Names used: activated thrombin-activable fibrinolysis inhibitor; TAFIa

Sato, T.; Miwa, T.; Akatsu, H.; Matsukawa, N.; Obata, K.; Okada, N.; Campbell, W.; Okada, H. Pro-carboxypeptidase R is an acute phase protein in the mouse, whereas carboxypeptidase N is not (2000), J. Immunol., 165, 1053-1058.
Organisms: Mus musculus
Protein: Cpb2 (Q9JHH6)
Natural substrates and products: pro-carboxypeptidase R is an acute phase protein under inflammatory conditions
Substrates and products: hippuryl-Arg + H2O -> hippuric acid + Arg
Inhibitors (-): potato carboxypeptidase inhibitor
Source tissue: liver (strong expression); stomach (strong expression)
Post-translational modification: proteolytic modification (the plasma zymogen pro-carboxypeptidase R is a plasma zymogen activated during coagulation)
Cloning: procarboxypeptidase R, expression in COS-7 cells
Names used: Carboxypeptidase R; CPR

Suzuki, K.; Muto, Y.; Fushihara, K.; Kanemoto, K.; Iida, H.; Sato, E.; Kikuchi, C.; Matsushima, T.; Kato, E.; Nomoto, M.; Yoshioka, S.; Ishii, H. Enhancement of fibrinolysis by EF6265 [(S)-7-amino-2-[[[(R)-2-methyl-1-(3-phenylpropanoylamino)propyl]hydroxypho sphinoyl] methyl]heptanoic acid], a specific inhibitor of plasma carboxypeptidase B (2004), J. Pharmacol. Exp. Ther., 309, 607-615.
Organisms: Homo sapiens, Rattus norvegicus
Protein: male Wistar rats [Rattus norvegicus]
Natural substrates and products: the enzyme down-regulates fibrinolysis by removing carboxy-terminal lysine residues, which are ligands for plasminogen and tissue-type plasminogen activator, from partially degraded fibrin, pharmacological profile and pathphysiological role of the enzyme in rat thrombolysis [Homo sapiens, Rattus norvegicus]
Inhibitors (-): EF6265 (i.e. (S)-7-amino-2-[([(R)-2-methyl-1-(3-phenylpropanoylamino)propyl]hydroxyphosphinoyl)methyl]heptanoic acid, IC50: 0.00000826 mM, inhibitory effect in vivo, overview) [Homo sapiens]; EF6265 (i.e. (S)-7-amino-2-[([(R)-2-methyl-1-(3-phenylpropanoylamino)propyl]hydroxyphosphinoyl)methyl]heptanoic acid, IC50: 0.00000389 mM, inhibitory effect in vivo, overview) [Rattus norvegicus]; [(S)-7-amino-2-[[[(R)-2-methyl-1-(3-phenylpropanoylamino)propyl]hydroxyphosphinoyl]methyl]heptanoic acid] (IC50: 8.3 nM, potent and highly selective inhibitor. Systemically administered inhibitor enhances fibrinolysis in a dose- and time-dependent manner) [Homo sapiens]
IC50: 0.00000389 mM for EF6265 (i.e. (S)-7-amino-2-[([(R)-2-methyl-1-(3-phenylpropanoylamino)propyl]hydroxyphosphinoyl)methyl]heptanoic acid, IC50: 0.00000389 mM, inhibitory effect in vivo, overview) [Rattus norvegicus]; 0.00000826 mM for EF6265 (i.e. (S)-7-amino-2-[([(R)-2-methyl-1-(3-phenylpropanoylamino)propyl]hydroxyphosphinoyl)methyl]heptanoic acid, IC50: 0.00000826 mM, inhibitory effect in vivo, overview) [Homo sapiens]; 0.0000083 mM for [(S)-7-amino-2-[[[(R)-2-methyl-1-(3-phenylpropanoylamino)propyl]hydroxyphosphinoyl]methyl]heptanoic acid] (IC50: 8.3 nM, potent and highly selective inhibitor. Systemically administered inhibitor enhances fibrinolysis in a dose- and time-dependent manner) [Homo sapiens]
Specific activity: in vivo arteriovenous shunt thrombosis model, ex vivo clot lysis assay [Rattus norvegicus]
Localisation: extracellular [Homo sapiens, Rattus norvegicus]
Source tissue: blood plasma [Homo sapiens, Rattus norvegicus]
Post-translational modification: proteolytic modification (the enzyme is activated by thrombin) [Homo sapiens, Rattus norvegicus]
pH optimum: 7.6 (assay at) [Homo sapiens, Rattus norvegicus]
Temperature optimum: 25 °C (assay at) [Homo sapiens, Rattus norvegicus]
Application: pharmacology (enzyme inhibitors are valid as enhancer of physiological fibrinolysis in microcirculation and as adjunctive agent to tissue-type plasminogen activator for thromboembolic diseases in humans while maintaining a small effect on primary hemostasis) [Homo sapiens]
Names used: Plasma carboxypeptidase B [Homo sapiens, Rattus norvegicus]; plasma CPB [Homo sapiens, Rattus norvegicus]; TAFI [Homo sapiens, Rattus norvegicus]; thrombin-activatable fibrinolysis inhibitor [Homo sapiens, Rattus norvegicus]

Kato, T.; Akatsu, H.; Sato, T.; Matsuo, S.; Yamamoto, T.; Campbell, W.; Hotta, N.; Okada, N.; Okada, H. Molecular cloning and partial characterization of rat procarboxypeptidase R and carboxypeptidase N (2000), Microbiol. Immunol., 44, 719-728.
Organisms: Rattus norvegicus
Natural substrates and products: pro-carboxypeptidase R production is increased under inflammatory conditions
Source tissue: liver (hepatocytic expression, pro-carboxypeptidase R mRNA is detected only in liver)
Post-translational modification: proteolytic modification (procarboxypeptidase R is generated from pro-carboxypeptidase R, a plasma zymogen, by proteolytic enzymes such as thrombin, thrombin-thrombomodulin complex and plasmin)
Cloning: expression in CHO cells
Names used: Carboxypeptidase R; CPR

Campbell, W.D.; Lazoura, E.; Okada, N.; Okada, H. Inactivation of C3a and C5a octapeptides by carboxypeptidase R and carboxypeptidase N (2002), Microbiol. Immunol., 46, 131-134.
Organisms: Homo sapiens
Natural substrates and products: His-Lys-Asp-Met-Gln-Leu-Gly-Arg + H2O -> His-Lys-Asp-Met-Gln-Leu-Gly + Arg (i.e. C5a, the enzyme significantly contributes to the inactivation of C5a, the most potent of the complement derived anaphylatoxins)
Substrates and products: Ala-Ser-His-Leu-Gly-Leu-Ala-Arg + H2O -> Ala-Ser-His-Leu-Gly-Leu-Ala + Arg (reaction is much more efficient than reaction with EC 3.4.17.3); His-Lys-Asp-Met-Gln-Leu-Gly-Arg + H2O -> His-Lys-Asp-Met-Gln-Leu-Gly + Arg (i.e. C5a, reaction is much more efficient than reaction with EC 3.4.17.3)
Names used: TAFI; thrombin-activatable fibrinolysis inhibitor

Komura, H.; Shimomura, Y.; Yumoto, M.; Katsuya, H.; Okada, N.; Okada, H. Heat stability of carboxypeptidase R of experimental animals (2002), Microbiol. Immunol., 46, 217-223.
Organisms: Cavia porcellus, Homo sapiens, Oryctolagus cuniculus, Rattus norvegicus
Substrates and products: hippuryl-Arg + H2O -> hippuric acid + Arg [Cavia porcellus, Homo sapiens, Rattus norvegicus, Oryctolagus cuniculus]
Source tissue: blood serum [Cavia porcellus, Homo sapiens, Rattus norvegicus, Oryctolagus cuniculus]
Post-translational modification: proteolytic modification (carboxypeptidase R is generated from pro-carboxypeptidase R by trypsin-like enzymes such as thrombin. Carboxypeptidase R regulates not only inflammatory peptides but also restricts fibrinolysis) [Cavia porcellus, Homo sapiens, Rattus norvegicus, Oryctolagus cuniculus]
Thermal stability: 25 °C (half-life of carboxypeptidase R: 36 min, half-life of thrombin/thrombomodulin complex activated carboxypeptidase R: 27 min) [Rattus norvegicus]; 25 °C (half-life of carboxypeptidase R: 53 min, half-life of thrombin/thrombomodulin complex activated carboxypeptidase R: 29 min) [Cavia porcellus]; 25 °C (half-life of thrombin/thrombomodulin complex activated carboxypeptidase R: 47 min) [Oryctolagus cuniculus]; 25 °C (no decay of carboxypeptidase R after 60 min, half-life of thrombin/thrombomodulin complex activated carboxypeptidase R: 139 min) [Homo sapiens]; 37 °C (half-life of carboxypeptidase R: 11 min, half-life of thrombin/thrombomodulin complex activated carboxypeptidase R: 8.3 min) [Cavia porcellus]; 37 °C (half-life of carboxypeptidase R: 16 min, half-life of thrombin/thrombomodulin complex activated carboxypeptidase R: 13 min) [Rattus norvegicus]; 37 °C (half-life of carboxypeptidase R: 18 min, half-life of thrombin/thrombomodulin complex activated carboxypeptidase R: 10 min) [Oryctolagus cuniculus]; 37 °C (half-life of carboxypeptidase R: 6.3 min, half-life of thrombin/thrombomodulin complex activated carboxypeptidase R: 9.1 min) [Homo sapiens]